yefM regulon
Escherichia coli str. K-12 substr. MG1655, Abasy Atlas

Regulator gene: b2017, YefM antitoxin of the YoeB-YefM toxin-antitoxin pair and DNA binding transcriptional repressor

Activated targets (1):
- YefM-YoeB: strong evidence

Repressed targets (2):
- yefM (b2017), YefM antitoxin of the YoeB-YefM toxin-antitoxin pair and DNA binding transcriptional repressor: strong evidence
- yoeB (b4539), toxin of the YoeB-YefM toxin-antitoxin pair: strong evidence
